core_model (GINsim logical model, repository sybila/biodivine-boolean-models)

Publication: PMID 15169868, PMID 14691135, PMID 16713564

This logical model encompasses the core model (adapted from Chen et al., 2004), the morphogenesis checkpoint (MCP) module (adapted from Ciliberto et al., 2003), and a revised version of the network controlling mitotic exit (exit module, adapted from Queralt et al., 2006).

The coupling has been done as described in (Fauré et al., in preparation)

The resulting model preserve the dynamical properties of the original modules, while enabling the simulation of perturbations involving components that belong to several modules.

                     ----------------------------------------

Cell viability rule in terms of sequence of events, as in the core model: firing of the origins of replication (ORI goes up), spindle alignment (SPN goes up), separase activation (or inhibition of the securin, Pds1 goes down), division (MITOSIS goes up to level 2) after the formation of a bud (BUD must have reached value 1, although it goes down afterwards before cell division), and origin relicensing (ORI goes down).

Cell cycle phases:
G0/G1: low Clb5 and Clb2 activity (either =0 or sequestered by Sic1 / Cdc6)
S/G2: high Clb5 activity (i.e. not sequestered by the CKI), low Clb2.
M: high Clb2 activity
prophase / metaphase: low Esp1 activity (high Pds1)
anaphase / telophase: high Esp1 activity (low Pds1) (*)
(*) In the exit module, overexpressed Esp1 (Esp1=2) can overcome Pds1 inhibition.


Species
- PP2ACdc55: levels 0-2. Type 2A phosphatase. Queralt et al. (2006) refer to PP2ACdc55 as a complex consisting of Tpd3 (scaffold protein), either Pph21 or Pph22 (catalytic subunit), and Cdc55 (regulatory subunit, provide substrate specificity). In metaphase, PP2ACdc55 prevents premature Net1 phosphorylation and Cdc14 activation. At anaphase onset, PP2ACdc55 activity is downregulated in a separase-dependent manner. (Queralt et al., 2006)
- ORI: levels 0-1. Origin of replication.  Represents the onset of DNA synthesis.  Activates the spindle assembly checkpoint through Mad2 and Bub2-Bfa1.
- Mpk1: levels 0-1. Kinase. Budding yeast homologue of Wee1.  Activated by the MBF and inhibited by Hsl1 and Hsl7.  Inhibits Clb2 activity by phosphorylating its Cdk partner Cdc28 on tyrosine-19.
- Net1: levels 0-3. Nucleolar protein and a stoichiometric inhibitor of Cdc14. Inhibited by phosphorylation by Cdk and Cdc5/Polo. aka: Cfi1
- Tem1: levels 0-1. GTP-binding protein and a component of the MEN pathway.
- Cln3: levels 0-1. G1-cyclin, initiating Start events.  All cyclins (with different efficiencies) activate CDK-dependent inhibitory phosphorylation of Sic1, Cdc6 and Cdh1.
- MBF_SBF: levels 0-1. MBF and SBF are transcription factors.  SBF activates the transcription of Cln2. MBF activates the transcription of Clb5.
- MASS: levels 0-2. Represents the mass of the cell. Boolean in this model.  We assume that mass increase inpacts the cell cycle by increasing Cyclins concentration in the nucleus.  In the wild-type, MASS has to cross the first threshold to initiate the cycle.   Reset to zero when cytokinesis occurs. (Priorities are used to enforce the immediacy of the transition)
- Cln2: levels 0-1. Cyclin involved in budding (represents both Cln1 and Cln2 in the model).  All cyclins (with different efficiencies) activate CDK-dependent inhibitory phosphorylation of Sic1, Cdc6 and Cdh1.
- Hsl1: levels 0-1. Activation depends on bud presence.  Inhibits Swe1 (mecanism is unclear.)
- Mad2: levels 0-1. Spindle assembly checkpoint protein. "Mitosis Arrest Deficient" -- checkpoint protein that keeps Cdc20 inactive until the chromosomes are properly aligned.
- Mih1: levels 0-2. Phosphatase.Budding yeast homologue of Cdc25.  Activates Clb2 by removing an inhibitory phosphate from Cdc28 on tyrosine-19.
- SPN: levels 0-1. Spindle.  Represents chromosomes alignment on the metaphase plate.  Activation of this variable switches off the spindle assembly checkpoint through Mad2 and Bub2-Bfa1 inhibition.
- Sic1: levels 0-1. Stoichiometric inhibitor of Cdc28/Clb2 and Cdc28/Clb5.  Arrows directed towards Clb5 and Clb2's targets represent sequestration..
- Cdc20: levels 0-3. Activator of the APC; protein involved in Clb2, Clb5 and Pds1 proteolysis, and required for exit from mitosis.  The APC core is considered constant throughout the cell cycle, and thus not represented.
- Cdc15: levels 0-2. Kinase essential for late nuclear division and a component of the MEN pathway.
- Clb5: levels 0-3. B-type cyclins appearing late in G1, involved in DNA synthesis (represents both Clb5 and Clb6 in the model).  All cyclins (with different efficiencies) activate CDK-dependent inhibitory phosphorylation of Sic1, Cdc6 and Cdh1.
- SeparaseEsp1: levels 0-2. Separase protein required for sister chromatid separation.
- Cdc14: levels 0-3. Phosphatase required for exit of mitosis.  Cdc14 reverses the CDK-mediated phosphorylation of Swi5, Sic1, Cdc6 and Cdh1.
- Bck2: levels 0-2. Protein initiating Start events.
- BUD: levels 0-1. Represents the formation of a new bud when BUD = 1.
- Lte1: levels 0-1. GTP-GDP exchange factor. Present in the bud, and an activator of Tem1.  Located in the daughter cell. Activates Tem1 when the later enters the bud.
- Cdc6: levels 0-1. Stoichiometric inhibitor of Cdc28/Clb2, but not of Cdc28/Clb5. Also a licencing factor for DNA replication.   Arrows directed towards Clb2's targets represent sequestration.
- Bub2-Bfa1: levels 0-1. Spindle assembly checkpoint proteins.   "Budding Uninhibited by Benomyl" -- checkpoint protein governed by spindle orientation.
- Cdc5Polo: levels 0-1. Kinase, phosphorylates Bfa1. Essential in budding yeast for Cdc14 activation. ((Jaspersen et al., 1998; Lee et al., 2001; Stegmeier and Amon, 2004), cited in Queralt et al.)
- Mcm1: levels 0-1. Transcription factor for Clb2, Cdc20 and Swi5.
- SecurinPds1: levels 0-1. Stoichiometric inhibitor of Esp1 that prevents sister chromatid separation. Degradation of Pds1 is necessary for release of Cdc14 from the nucleolus.
- Swe1: levels 0-2. Kinase. Budding yeast homologue of Wee1.  Activated by the MBF and inhibited by Hsl1 and Hsl7.  Inhibits Clb2 activity by phosphorylating its Cdk partner Cdc28 on tyrosine-19.
- Cdh1: levels 0-1. Activator of APC-dependent proteolysis; involved in Clb2 and Pds1 proteolysis. Phosphorylation by the CDKs inhibits the binding to the APC.  The APC core is considered constant throughout the cell cycle, and thus not represented.
- Swi5: levels 0-1. Transcription factor for Sic1 and Cdc6.
- CYTOKINESIS: levels 0-2. In Chen et al.'s model, exit from mitosis occurs when Clb2's activity goes down a certain threshold. To represent this in the logical framework, the CYTOKINESIS variable is (pre-)activated (level 1) by high Clb2 (Clb2 = 2 or 3). Self-activating arrow keep tracks of high Clb2 pre-activation, allowing full activation when Clb2's activity is low. (i.e., making the difference between Clb2 increase and decrease.)  Presence of the CKI has the same activating effect as low Clb2, and MASS is required to make sure the variable is inactivated after cell division.  When CYTOKINESIS = 2,  the MASS, BUD an
- Clb2: levels 0-3. B-type cyclin essential for mitosis, present in S/G2/M phase (represents both Clb1 and Clb2 in the model).  All cyclins (with different efficiencies) activate CDK-dependent inhibitory phosphorylation of Sic1, Cdc6 and Cdh1.  Activates CDK-dependent inhibitory phosphorylation of Net1, Cdc15 and Cdh1.  Level 1: transient level, used to monitor Clb2 degradation (activation of MITOSIS)

Logical rules
- PP2ACdc55: level 2 if not SeparaseEsp1 or (SeparaseEsp1:1 and SecurinPds1); level 1 if not (not SeparaseEsp1 or (SeparaseEsp1:1 and SecurinPds1)); otherwise 0
   inputs: SeparaseEsp1 (inhibits), SeparaseEsp1 (inhibits), SecurinPds1 (activates)
   PMID 16713564
- ORI: level 1 if (Clb5 and not Sic1) or ((Clb2:2 or Clb2:3) and not (Sic1 or Cdc6)) or (ORI and (Clb5:3 or Clb2:3 or (Clb5:1 and not Sic1) or (Clb2:1 and not (Sic1 or Cdc6)))); otherwise 0
   inputs: ORI (activates), Sic1 (inhibits), Clb5 (activates), Clb5 (activates), Clb5 (activates), Cdc6 (inhibits), Clb2 (activates), Clb2 (activates), Clb2 (activates)
   PMID 15169868
- Mpk1: level 1 if not BUD; otherwise 0
   inputs: BUD (inhibits)
   PMID 14691135
- Net1: level 2 if ((((Cdc14 and not Net1) or PP2ACdc55) and not (Clb2 and not (Sic1 or Cdc6))) or PP2ACdc55:2) and not (((Cdc15:1 and Tem1) or Cdc15:2) and not Bub2-Bfa1); level 1 if ((Cdc14 and Net1 and not (Clb2 and not (Sic1 or Cdc6)) and not PP2ACdc55) or (PP2ACdc55:1 and ((not Cdc14 and Clb2:2 and not (Sic1 or Cdc6)) or (Cdc14 and Clb2:2 and not (Sic1 or Cdc6))))) and not (((Cdc15:1 and Tem1) or Cdc15:2) and not Bub2-Bfa1); otherwise 0
   inputs: PP2ACdc55 (activates), PP2ACdc55 (activates), Net1 (inhibits), Tem1 (inhibits), Sic1 (activates), Cdc15 (inhibits), Cdc15 (inhibits), Cdc14 (activates), Cdc6 (activates), Bub2-Bfa1 (activates), Clb2 (inhibits), Clb2 (inhibits)
   PMID 15169868, PMID 16713564
- Tem1: level 1 if Lte1; otherwise 0
   inputs: Lte1 (activates)
   PMID 15169868, PMID 16713564
- Cln3: level 1 if MASS; otherwise 0
   inputs: MASS (activates)
   PMID 15169868
- MBF_SBF: level 1 if not (Clb2 and not (Sic1 or Cdc6)) and (Bck2 or Cln3 or Cln2 or (Clb5 and not Sic1)); otherwise 0
   inputs: Cln3 (activates), Cln2 (activates), Sic1 (regulates), Clb5 (activates), Bck2 (activates), Bck2 (activates), Cdc6 (activates), Clb2 (inhibits)
   PMID 15169868, PMID 14691135
- MASS: level 2 if not CYTOKINESIS; otherwise 0
   inputs: CYTOKINESIS (inhibits)
   PMID 15169868, PMID 14691135
- Cln2: level 1 if MASS and MBF_SBF; otherwise 0
   inputs: MBF_SBF (activates), MASS (activates)
   PMID 15169868
- Hsl1: level 1 if BUD; otherwise 0
   inputs: BUD (activates)
   PMID 14691135
- Mad2: level 1 if ORI and not SPN; otherwise 0
   inputs: ORI (activates), SPN (inhibits)
   PMID 15169868
- Mih1: level 2 if not Mpk1 and Clb2 and not (Sic1 or Cdc6); level 1 if (Mpk1 and Clb2 and not (Sic1 or Cdc6)) or (not Mpk1 and (not Clb2 or Sic1 or Cdc6)); otherwise 0
   inputs: Mpk1 (inhibits), Sic1 (inhibits), Cdc6 (inhibits), Clb2 (activates)
   PMID 14691135
- SPN: level 1 if Clb2 and not (Sic1 or Cdc6) and not CYTOKINESIS; otherwise 0
   inputs: Sic1 (inhibits), Cdc6 (inhibits), CYTOKINESIS (inhibits), Clb2 (activates)
   PMID 15169868
- Sic1: level 1 if (not Cdc14 or (Cdc14:1 and Net1) or ((Cdc14:2 or Cdc14:3) and Net1:3)) and not Swi5 and not ((Clb2 and not (Sic1 or Cdc6)) or (Clb5 and not Sic1) or Cln2 or ((Clb2 or Clb5) and (Cln3 or Bck2:2)) or (Clb5 and Clb2) or (Clb5:3 and Bck2)); level 1 if (not Cdc14 or (Cdc14:1 and Net1) or ((Cdc14:2 or Cdc14:3) and Net1:3)) and Swi5 and not ((Clb2:3 and not (Sic1 or Cdc6)) or (((Clb2 and not (Sic1 or Cdc6)) or (Clb5 and not Sic1)) and ((Cln2 and (Cln3 or Bck2)) or (Cln3 and Bck2))) or (((Clb2 and Clb5) or Clb2:3 or Clb5:3) and Cln2 and (Cln3 or Bck2)) or (Clb2:3 and Clb5:3)); level 1 if ((Cdc14:1 and not Net1) or (Cdc14:2 and (not Net1 or Net1:1))) and not Swi5 and not ((Clb2 and not (Sic1 or Cdc6)) or (Clb5 and not Sic1) or Cln2); level 1 if ((Cdc14:1 and not Net1) or (Cdc14:2 and (not Net1 or Net1:1))) and Swi5 and not (((Clb5 and Clb2 and not (Sic1 or Cdc6) and Cln2 and Cln3 and Bck2) or (Clb2:3 and not (Sic1 or Cdc6))) and (Clb5 or Cln2 or (Cln3 and Bck2))); level 1 if Cdc14:3 and not Net1:3 and not Swi5 and not (Clb5 and Clb2 and Cln2 and Cln3 and Bck2); level 1 if Cdc14:3 and not Net1:3 and Swi5 and not (Cln3 and Bck2 and Cln2 and Clb5 and not Sic1 and Clb2 and not (Sic1 or Cdc6)); otherwise 0
   inputs: Net1 (inhibits), Net1 (inhibits), Cln3 (inhibits), Cln2 (inhibits), Sic1 (activates), Clb5 (inhibits), Clb5 (inhibits), Cdc14 (activates), Cdc14 (activates), Cdc14 (activates), Bck2 (inhibits), Bck2 (inhibits), Cdc6 (activates), Swi5 (activates), Clb2 (inhibits), Clb2 (inhibits)
   PMID 15169868
- Cdc20: level 2 if not Mad2 and Mcm1 and Clb2 and not (Sic1 or Cdc6); level 1 if not Mad2 and Mcm1 and not (Clb2 and not (Sic1 or Cdc6)); otherwise 0
   inputs: Mad2 (inhibits), Sic1 (inhibits), Cdc6 (inhibits), Mcm1 (activates), Clb2 (activates)
   PMID 15169868, PMID 16713564
- Cdc15: level 1 if not (Clb2 and not (Sic1 or Cdc6)) or (Cdc14 and not Net1); otherwise 0
   inputs: Net1 (inhibits), Sic1 (activates), Cdc14 (activates), Cdc6 (activates), Clb2 (inhibits)
   PMID 15169868, PMID 16713564
- Clb5: level 2 if MASS and MBF_SBF and not Cdc20; level 1 if MASS and MBF_SBF and Cdc20; otherwise 0
   inputs: MBF_SBF (activates), MASS (activates), Cdc20 (inhibits)
   PMID 15169868
- Bck2: level 1 if MASS; otherwise 0
   inputs: MASS (activates)
   PMID 15169868
- BUD: level 1 if (Cln2 or (Clb5 and not Sic1)) and not CYTOKINESIS; otherwise 0
   inputs: Cln3 (activates), Cln2 (activates), Sic1 (inhibits), Clb5 (activates), CYTOKINESIS (inhibits)
   PMID 15169868, PMID 14691135
- Lte1: level 1 if (Clb2 and not (Sic1 or Cdc6)) or SPN; otherwise 0
   inputs: SPN (activates), Sic1 (inhibits), Cdc6 (inhibits), Clb2 (activates)
   PMID 15169868
- Cdc6: level 1 if (not Cdc14 or (Cdc14:1 and Net1) or ((Cdc14:2 or Cdc14:3) and Net1:3)) and not Swi5 and not ((Clb2 and not (Sic1 or Cdc6)) or (Clb5 and not Sic1) or Cln2 or ((Clb2 or Clb5) and (Cln3 or Bck2:2)) or (Clb5 and Clb2) or (Clb5:3 and Bck2)); level 1 if (not Cdc14 or (Cdc14:1 and Net1) or ((Cdc14:2 or Cdc14:3) and Net1:3)) and Swi5 and not ((Clb2:3 and not (Sic1 or Cdc6)) or (((Clb2 and not (Sic1 or Cdc6)) or (Clb5 and not Sic1)) and ((Cln2 and (Cln3 or Bck2)) or (Cln3 and Bck2))) or (((Clb2 and Clb5) or Clb2:3 or Clb5:3) and Cln2 and (Cln3 or Bck2)) or (Clb2:3 and Clb5:3)); level 1 if ((Cdc14:1 and not Net1) or (Cdc14:2 and (not Net1 or Net1:1))) and not Swi5 and not ((Clb2 and not (Sic1 or Cdc6)) or (Clb5 and not Sic1) or Cln2); level 1 if ((Cdc14:1 and not Net1) or (Cdc14:2 and (not Net1 or Net1:1))) and Swi5 and not (((Clb5 and Clb2 and not (Sic1 or Cdc6) and Cln2 and Cln3 and Bck2) or (Clb2:3 and not (Sic1 or Cdc6))) and (Clb5 or Cln2 or (Cln3 and Bck2))); level 1 if Cdc14:3 and not Net1:3 and not Swi5 and not (Clb5 and Clb2 and Cln2 and Cln3 and Bck2); level 1 if Cdc14:3 and not Net1:3 and Swi5 and not (Cln3 and Bck2 and Cln2 and Clb5 and not Sic1 and Clb2 and not (Sic1 or Cdc6)); otherwise 0
   inputs: Net1 (inhibits), Net1 (inhibits), Cln3 (inhibits), Cln2 (inhibits), Sic1 (activates), Clb5 (inhibits), Clb5 (inhibits), Cdc14 (activates), Cdc14 (activates), Cdc14 (activates), Bck2 (inhibits), Bck2 (inhibits), Cdc6 (activates), Swi5 (activates), Clb2 (inhibits), Clb2 (inhibits)
   PMID 15169868
- Bub2-Bfa1: level 1 if ORI and (not SPN or PP2ACdc55 or not Cdc5Polo); otherwise 0
   inputs: PP2ACdc55 (activates), ORI (activates), SPN (inhibits), Cdc5Polo (inhibits)
   PMID 15169868, PMID 16713564
- Cdc5Polo: level 1 if Clb2 and not (Sic1 or Cdc6) and not Cdh1; otherwise 0
   inputs: Sic1 (inhibits), Cdc6 (inhibits), Cdh1 (inhibits), Clb2 (activates)
   PMID 16713564
- Mcm1: level 1 if Clb2 and not (Sic1 or Cdc6); otherwise 0
   inputs: Sic1 (inhibits), Cdc6 (inhibits), Clb2 (activates)
   PMID 15169868
- SecurinPds1: level 1 if (Mcm1 and MBF_SBF and not Cdc20) or ((Mcm1 or MBF_SBF) and not Cdh1 and not Cdc20); otherwise 0
   inputs: MBF_SBF (activates), Cdc20 (inhibits), Mcm1 (activates), Cdh1 (inhibits)
   PMID 15169868, PMID 16713564
- Swe1: level 2 if MBF_SBF and not (Hsl1 or (Clb2 and not (Sic1 or Cdc6))); level 1 if MBF_SBF and ((Clb2 and not (Sic1 or Cdc6) and not Hsl1) or (Hsl1 and not Clb2) or Sic1 or Cdc6); otherwise 0
   inputs: MBF_SBF (activates), Hsl1 (inhibits), Sic1 (activates), Cdc6 (activates), Clb2 (inhibits)
   PMID 14691135
- Cdh1: level 1 if (not Cdc14 or (Cdc14:1 and Net1) or ((Cdc14:2 or Cdc14:3) and Net1:3)) and not ((Clb2 and not (Sic1 or Cdc6)) or (Clb5 and not Sic1) or (Cln3 and Cln2)); level 1 if ((Cdc14:1 and not Net1) or (Cdc14:2 and not Net1:3)) and not ((Clb5 and not Sic1 and Cln3 and ((Clb2 and not Cdc6) or Cln2)) or (Clb2:3 and not (Sic1 or Cdc6) and Cln3 and Cln2)); level 1 if Cdc14:3 and not Net1:3 and not ((Clb5 and not Sic1 and Cln3 and Clb2 and not Cdc6 and Cln2) or (Clb2:3 and not (Sic1 or Cdc6) and Cln3 and Cln2)); otherwise 0
   inputs: Net1 (inhibits), Net1 (inhibits), Cln3 (inhibits), Cln2 (inhibits), Sic1 (activates), Clb5 (inhibits), Cdc14 (activates), Cdc14 (activates), Cdc14 (activates), Cdc6 (activates), Clb2 (inhibits), Clb2 (inhibits)
   PMID 15169868, PMID 16713564
- Swi5: level 1 if (Mcm1 and not (Clb2 and not (Sic1 or Cdc6))) or (Mcm1 and Clb2 and not (Sic1 or Cdc6) and ((Cdc14:1 and not Net1) or (Cdc14:2 and not Net1:3))); otherwise 0
   inputs: Net1 (inhibits), Net1 (inhibits), Sic1 (activates), Cdc14 (activates), Cdc14 (activates), Cdc6 (activates), Mcm1 (activates), Clb2 (inhibits)
   PMID 15169868
- CYTOKINESIS: level 2 if MASS and ((Clb2:1 and CYTOKINESIS) or (Clb2:2 and CYTOKINESIS and (Sic1 or Cdc6))); level 1 if MASS and Clb2:2 and not (Sic1 or Cdc6); otherwise 0
   inputs: MASS (activates), Sic1 (regulates), Cdc6 (regulates), CYTOKINESIS (activates), Clb2 (regulates), Clb2 (regulates)
   PMID 15169868
- Clb2: level 3 if ((MASS:1 and (not Swe1 or Mih1:2)) or (MASS:2 and (not Swe1:2 or Mih1))) and not Cdh1 and not Cdc20 and Mcm1; level 2 if ((MASS:1 and (not Swe1 or Mih1:2)) or (MASS:2 and (not Swe1:2 or Mih1))) and not Cdh1 and ((not Cdc20 and not Mcm1) or (Cdc20:2 and Mcm1)); level 1 if ((MASS:1 and ((Swe1:1 and not Mih1:2) or (Swe1:2 and Mih1:1))) or (MASS and Swe1:2 and not Mih1)) and not Cdh1 and (not Cdc20 or (Cdc20:2 and Mcm1)); otherwise 0
   inputs: MASS (activates), MASS (activates), Mih1 (activates), Mih1 (activates), Cdc20 (inhibits), Cdc20 (inhibits), Mcm1 (activates), Swe1 (inhibits), Swe1 (inhibits), Cdh1 (inhibits)
   PMID 15169868, PMID 14691135, PMID 16713564